Organism: Homo sapiens

Components:
ILK (Scaffold protein ILK, UniProt Q13418)
LIMS2 (LIM and senescent cell antigen-like-containing domain protein 2, UniProt Q7Z4I7)
PARVA (Alpha-parvin, UniProt Q9NVD7)

Reactome: R-HSA-432932
PDB structures: 6MIB
hu.MAP: huMAP3_05624.1
Evidence: biological system reconstruction evidence based on paralogy evidence used in manual assertion (ECO:0005546)
References: PMID 19074270, PMID 30367047, PMID 35089438

Complex: ILK-PINCH-Parvin complex, LIMS2-PARVA variant
Complex Portal accession: CPX-10313
Also called: IPP complex

Assembles at sites of focal adhesion where it controls bidirectional signaling between the extracellular matrix and intracellular compartment. The complex triggers F-actin filament bundling thus generating force/mechanical signals which promote cytoskeleton reassembly and cell adhesion.

Properties: ILK triggers F-actin filament bundling via two loosely-conserved WASP-Homology-2 actin-binding motifs, one from LIMS2 and the other from PARVA.

Gene Ontology: focal adhesion (GO:0005925); actin filament bundle assembly (GO:0051017); actin filament network formation (GO:0051639); actin binding (GO:0003779)